Caption: Three inhibitors (fidarestat, dehydroepiandrosterone (DHEA), and azaserine) were used to decrease glucose flux down glycolytic side branch pathways (polyol, PPP, and HBP, respectively). Fidarestat inhibits aldose reductase, an enzyme that catalyzes the first rate-limiting step of the polyol pathway and reduces glucose to sorbitol. DHEA inhibits glucose-6-phosphate dehydrogenase (G6PD), an enzyme involved in converting glucose-6P into 6P-glucolactone in the PPP. Azaserine inhibits the rate-limiting enzyme GFAT in the HBP, a pathway responsible for producing UDP-GlcNAc. See for metabolite abbreviations.
Paper: 13C Metabolic Flux Analysis Indicates Endothelial Cells Attenuate Metabolic Perturbations by Modulating TCA Activity. Bilal Moiz, et al. Metabolites. 2021 Apr;11(4):226. PMC8068087, Figure 1
Pathway figure: Three inhibitors (fidarestat, dehydroepiandrosterone (DHEA), and azaserine) were used to decrease glucose flux down glycolytic side branch pathways (polyol, PPP, and HBP, respectively)
